Organism: Homo sapiens
Source: CORUM
Cell line: HeLa cells
Purification: chromatography technology
Reference: PMID 33964204

Subunits (3):
- EMC8 (ER membrane protein complex subunit 8): ER membrane protein complex subunit 8
- EMC2 (ER membrane protein complex subunit 2): ER membrane protein complex subunit 2
- MMGT1 (membrane magnesium transporter 1): ER membrane protein complex subunit 5

Complex: EMC2-EMC5-EMC8 complex
Functions: endoplasmic reticulum organization
